Schematic illustration of AHR activation modulating HIV-1 transcription
Tryptophan Metabolism Activates Aryl Hydrocarbon Receptor-Mediated Pathway To Promote HIV-1 Infection and Reactivation. Yan-Heng Zhou, et al. mBio. 2019 Nov-Dec;10(6):e02591-19. PMC6918076, FIG 6

Schematic illustration of AHR activation modulating HIV-1 transcription. AHR activation stimulated with Trp metabolites (FICZ and Kyn) increases AHR nuclear translocation; accumulation of heterodimers of AHR/ARNT at the nucleus facilitates Tat-mediated recruitment of P-TEFb to HIV-1 5ˊ-LTR for enhancing the phosphorylation of RNA Pol II and its association with the 5ˊ-LTR promoter. CTD, C-terminal domain of RNA Pol II; Nuc: nucleosome; TAR, transactivation response element.

Text mining of the figure suggests these Homo sapiens genes: AHR, CTD, ARNT, CDK9
